P-type Zn(2+) transporter
Rhea reaction RHEA:20621

Enzyme classification: EC 7.2.2.12, P-type Zn(2+) transporter
Equation: Zn(2+)(in) + ATP + H2O = Zn(2+)(out) + ADP + phosphate + H(+)
Left side:
- Zn(2+) [zinc(2+)] (inside): CHEBI:29105; formula Zn, charge 2; SMILES [Zn+2]
- ATP [ATP(4−)]: CHEBI:30616; formula C10H12N5O13P3, charge -4; SMILES Nc1ncnc2c1ncn2[C@@H]1O[C@H](COP(=O)([O-])OP(=O)([O-])OP(=O)([O-])[O-])[C@@H](O)[C@H]1O
- H2O [water]: CHEBI:15377; formula H2O, charge 0; SMILES O
Right side:
- Zn(2+) [zinc(2+)] (outside): CHEBI:29105; formula Zn, charge 2; SMILES [Zn+2]
- ADP [ADP(3−)]: CHEBI:456216; formula C10H12N5O10P2, charge -3; SMILES Nc1ncnc2c1ncn2[C@@H]1O[C@H](COP(=O)([O-])OP(=O)([O-])[O-])[C@@H](O)[C@H]1O
- phosphate [hydrogenphosphate]: CHEBI:43474; formula HO4P, charge -2; SMILES O=P([O-])([O-])O
- H(+) [hydron]: CHEBI:15378; formula H, charge 1; SMILES [H+]
Reaction SMILES (left to right): [Zn+2].NC1=NC=NC2=C1N=CN2[C@@H]1O[C@H](COP(=O)([O-])OP(=O)([O-])OP(=O)([O-])[O-])[C@@H](O)[C@H]1O.[H]O[H]>>[Zn+2].NC1=NC=NC2=C1N=CN2[C@@H]1O[C@H](COP(=O)([O-])OP(=O)([O-])[O-])[C@@H](O)[C@H]1O.O=P([O-])([O-])O.[H+]
Status: approved, transport across a membrane, chemically balanced.
Gene Ontology function: GO:0016463 P-type zinc transporter activity
Cross-references: EcoCyc RXN0-5205; MetaCyc RXN0-5205; KEGG R00086

Enzymes curated in Swiss-Prot (14 proteins, 10 organisms):
- Bacillus subtilis (strain 168): cadA, Cadmium, zinc and cobalt-transporting ATPase (O32219; experimental; PMID:11934502, PMID:12779235)
- Escherichia coli (strain K12): zntA, Zinc/cadmium/lead-transporting P-type ATPase (P37617; experimental; PMID:10660539, PMID:17326661, PMID:9405611)
- Oryza sativa subsp. japonica (Rice): HMA2, Cadmium/zinc-transporting ATPase HMA2 (A3BF39; experimental; PMID:22123790); HMA3, Cadmium/zinc-transporting ATPase HMA3 (Q8H384; curator inference; PMID:20823253)
- Shigella sonnei (strain Ss046): zntA, Zinc/cadmium/lead-transporting P-type ATPase (Q3YW59; experimental; PMID:25132545)
- Arabidopsis thaliana (Mouse-ear cress): HMA4, Putative cadmium/zinc-transporting ATPase HMA4 (O64474); HMA3, Cadmium/zinc-transporting ATPase HMA3 (P0CW78); HMA1, Probable cadmium/zinc-transporting ATPase HMA1, chloroplastic (Q9M3H5); HMA2, Cadmium/zinc-transporting ATPase HMA2 (Q9SZW4)
- Helicobacter felis: cadA, Cadmium, zinc and cobalt-transporting ATPase (Q9RQB4)
- Helicobacter pylori (strain ATCC 700392 / 26695) (Campylobacter pylori): cadA, Cadmium, zinc and cobalt-transporting ATPase (Q59465)
- Helicobacter pylori (strain J99 / ATCC 700824) (Campylobacter pylori J99): cadA, Cadmium, zinc and cobalt-transporting ATPase (Q9ZL53)
- Mycobacterium marinum (strain ATCC BAA-535 / M): ctpC, Zinc-exporting P-type ATPase (B2HEM2; physiological direction left-to-right; curator inference; PMID:33531393)
- Synechocystis sp. (strain ATCC 27184 / PCC 6803 / Kazusa): ziaA, Zinc-transporting ATPase (Q59998)

Literature: PMID:9830000, PMID:15670847, PMID:15475410, PMID:9405611, PMID:9364914
